# Candicidin D
KEGG compound C06690
Also called: FR-008-III

[Properties]
  Formula: C59H84N2O18
  Exact mass: 1108.5719
  Mol weight: 1109.3009
  Sequence: 0 Abe  1 Mak  2 Mte  3 Mtk  4 Mtd  5 Mad  6 Mad  7 Mad  8 Mad 9 Mad  10 Mad  11 Mak  12 Mak  13 Mtk  14 Man  15 Mak  16 Mak 17 Mae  18 Man  19 Mae  20 Man  21 Man
  Type: PK
  Organism: Streptomyces sp. FR-008
  Gene: 0-1 FscA [UP:Q6W5Q3]; 2-4 fscB [UP:Q6W5P9]; 5-10 fscC [UP:Q6W5Q0]; 11-16 fscD [UP:Q6W5P6]; 17-20 fscE [UP:Q6W5P7]; 21 fscF [UP:Q6W5P8]

[Pathways]
  Type I polyketide structures (map01052)

[Classification]
  Compounds with biological roles > Antibiotics > Polyketides and nonribosomal peptides > Macrolides
  Lipids > PK  Polyketides > PK06 Polyenes

[Cross-references]
  CAS: 39372-30-0
  PubChem: 8915
  ChEBI: 3349
  3DMET: B05224
  NIKKAJI: J2.763.506G
